Gene expression in the actin cytoskeleton signaling pathway for the hepatic transcriptome of S
Hepatic Transcriptome Analysis Identifies Divergent Pathogen-Specific Targeting-Strategies to Modulate the Innate Immune System in Response to Intramammary Infection. Annika Heimes, et al. Front Immunol. 2020;11:715. PMC7202451, F5

Gene expression in the actin cytoskeleton signaling pathway for the hepatic transcriptome of S. aureus challenged animals compared to the control liver transcriptome: green = lower expression and red = higher expression in S. aureus challenged animals compared to untreated control (adapted from IPA, Qiagen).

Automatic matches of the figure's words to Homo sapiens gene names (unchecked): LBP, SRC, GRB2, GNG12, FGD3, FGD1, CRK, FLNA, PXN, APC, GSN
